RPL21B (SGD:S000006000)
Organism: Saccharomyces cerevisiae S288C
Type: Gene Ontology causal activity model

Annotated activities:
- RPL21B acts in cytoplasmic translation [curator inference: PMID 11983894]
- RPL21B has structural constituent of ribosome [curator inference: PMID 11983894]
Other statements:
- RPL21B (part of cytosolic large ribosomal subunit) [direct assay: PMID 11983894]